Organism: Yersinia enterocolitica serotype O:8 / biotype 1B (strain NCTC 13174 / 8081)

Member: 3-hydroxydecanoyl-[acyl-carrier-protein] dehydratase, gene fabA (YE1578), UniProt A1JMS5, EC 4.2.1.59, 5.3.3.14
  a (3R)-hydroxyacyl-[ACP] = a (2E)-enoyl-[ACP] + H2O [RHEA:13097]
  (3R)-hydroxydecanoyl-[ACP] = (2E)-decenoyl-[ACP] + H2O [RHEA:41860]
  (2E)-decenoyl-[ACP] = (3Z)-decenoyl-[ACP] [RHEA:23568]
  Location: Cytoplasm
  Function: Necessary for the introduction of cis unsaturation into fatty acids. Catalyzes the dehydration of (3R)-3-hydroxydecanoyl-ACP to E-(2)-decenoyl-ACP and then its isomerization to Z-(3)-decenoyl-ACP. Can catalyze the dehydratase reaction for beta-hydroxyacyl-ACPs with saturated chain lengths up to 16:0, being most active on intermediate chain length.
  Evidence for the pathway: by sequence model
Member: Beta-ketoacyl-[acyl-carrier-protein] synthase III, gene fabH (YE1633), UniProt A1JN67, EC 2.3.1.180
  malonyl-[ACP] + acetyl-CoA + H(+) = 3-oxobutanoyl-[ACP] + CO2 + CoA [RHEA:12080]
  Location: Cytoplasm
  Function: Catalyzes the condensation reaction of fatty acid synthesis by the addition to an acyl acceptor of two carbons from malonyl-ACP. Catalyzes the first condensation reaction which initiates fatty acid synthesis and may therefore play a role in governing the total rate of fatty acid production. Possesses both acetoacetyl-ACP synthase and acetyl transacylase activities. Its substrate specificity determines the biosynthesis of branched-chain and/or straight-chain of fatty acids.
  Evidence for the pathway: by sequence model
Member: Enoyl-[acyl-carrier-protein] reductase [NADH], gene fabV (YE4179), UniProt A1JT88, EC 1.3.1.9
  a 2,3-saturated acyl-[ACP] + NAD(+) = a (2E)-enoyl-[ACP] + NADH + H(+) [RHEA:10240]
  Function: Involved in the final reduction of the elongation cycle of fatty acid synthesis (FAS II). Catalyzes the reduction of a carbon-carbon double bond in an enoyl moiety that is covalently linked to an acyl carrier protein (ACP).
  Evidence for the pathway: by sequence model

Pathway: fatty acid biosynthesis (lipid metabolism) in Yersinia enterocolitica serotype O:8 / biotype 1B (strain NCTC 13174 / 8081).
